Clavulanic acid metabolic pathway
Comparative Transcriptome Analysis of Streptomyces Clavuligerus in Response to Favorable and Restrictive Nutritional Conditions. Laura Pinilla, et al. Antibiotics (Basel). 2019 Sep;8(3):96. PMC6784218, F1

Candidate Homo sapiens genes, from OCR of the figure and alias matching: SLC22A7, CAD, TYRP1, GCA
